Pathway figure: Mechanism for phenamil-mediated activation of procontractile BMP signaling
Paper: The Amiloride Derivative Phenamil Attenuates Pulmonary Vascular Remodeling by Activating NFAT and the Bone Morphogenetic Protein Signaling Pathway  . Mun Chun Chan, et al. Mol Cell Biol. 2011 Feb;31(3):517-530. PMC3028626, F7
Automatic matches of the figure's words to Homo sapiens gene names (unchecked): NFATC3, NFATC2, BMP7, NFATC4, BMP8B, GDF6, BMP10, BMP8A, NFAT5, NFATC1, BMP6, BMP5, GDF2, BMP2, GDF7, GDF1, BMP4, GDF3, GDF5, BMP15, BMP1, BMP3

Caption: Schematic diagram of the mechanism for phenamil-mediated activation of procontractile BMP signaling. Upon phenamil-mediated inhibition of ASIC1 and ASIC3 on the surfaces of vSMCs, total free calcium in the cell increases. Calcium-activated calcineurin dephosphorylates NFATs, which then enter the nucleus and bind to the promoter region of the Trb3 gene. NFAT promotes transcription of Trb3, leading to increased Trb3 protein expression. Trb3 promotes BMP signaling through inhibition of Smurf1. Increased BMP signaling promotes the contractile phenotype, leading to decreased proliferation, decreased migration, and increased expression of vSMC markers.
